Lipoprotein biosynthesis (diacylglyceryl transfer) in Haemophilus influenzae (strain ATCC 51907 / DSM 11121 / KW20 / Rd)

Class: Protein modification

Member: Phosphatidylglycerol--prolipoprotein diacylglyceryl transferase, gene lgt (HI_0904), UniProt P44930, EC 2.5.1.145
  L-cysteinyl-[prolipoprotein] + a 1,2-diacyl-sn-glycero-3-phospho-(1'-sn-glycerol) = an S-1,2-diacyl-sn-glyceryl-L-cysteinyl-[prolipoprotein] + sn-glycerol 1-phosphate + H(+) [RHEA:56712]
  Location: Cell inner membrane; Multi-pass membrane protein
  Function: Catalyzes the transfer of the diacylglyceryl group from phosphatidylglycerol to the sulfhydryl group of the N-terminal cysteine of a prolipoprotein, the first step in the formation of mature lipoproteins.
  Evidence for the pathway: by sequence model
